Pathway figure: Steroid Receptor Coactivator-3 as a Potential Molecular Target for Cancer Therapy.
Paper: Steroid Receptor Coactivator-3 as a Potential Molecular Target for Cancer Therapy. Jean Ching-Yi Tien, et al. Expert Opin Ther Targets. ;16(11):1085-1096. PMC3640986, Figure 2
Automatic matches of the figure's words to Homo sapiens gene names (unchecked): MIF, IRS1, IRS2, IGF1, IGF1R, IL1B

Caption: Depending on the cellular context, SRC-3 can coactivate different nuclear receptors and transcription factors to promote multiple hallmarks of cancer. SRC-3 classically facilitates the transcriptional activities of nuclear receptors to promote cell growth. It also coactivates E2F-1 to promote cell division. To impact on tumor expansion, SRC-3 serves as a coactivator for AP1 to upregulate IGF-Akt pathway and may be involved in HER2 pathway. SRC-3 also acts as a pro-metastatic factor by coactivating PEA3 and AP1 to upregulate MMP production, a requisite process in extracellular matrix breakdown that accompanies invasive tumor behavior. A spliced SRC-3 isoform located in cytoplasm can also contribute to metastasis by serving as an adaptor for FAK-Src signal pathway. SRC-3 has been implied to bind NFκB and upregulate MIF through the HIF transcription factor. This, in turn, contributes to chemoresistance, as well as angiogenesis through the FGF signaling pathway. NR, nuclear receptor such as ER, PR or AR. The solid arrow indicates direct interaction or known pathways while the dotted arrow indicates indirect interaction.
